Reaction: H2O + 2-Oxobutyrate + 2 Hexacyanoferrate(III) <-> 2 H+ + CO2 + Propanoate + 2 Hexacyanoferrate(II) (SABIO-RK)

Sus scrofa: pyruvate dehydrogenase (acetyl-transferring) (EC 1.2.4.1), PDHA1 (P29804). Source: Mammalian alpha-keto acid dehydrogenase complexes. IV. Substrate specificities and kinetic properties of the pig heart pyruvate and 2-oxyoglutarate dehydrogenase complexes (PMID 5812959).
  - 2-Oxobutyrate + H2O + Hexacyanoferrate(III) => H+ + Propanoate + Hexacyanoferrate(II) + CO2; tissue heart muscle; cofactor Thiamine diphosphate; 37 °C; concentration(Hexacyanoferrate(III)) 0.0179 M, concentration(Thiamine diphosphate) 0.000143 M, Km(2-Oxobutyrate) 0.00042 M
  - H2O + 2-Oxobutyrate + Hexacyanoferrate(III) => H+ + Hexacyanoferrate(II) + CO2 + Propanoate; tissue heart muscle; cofactor Thiamine diphosphate; 37 °C; Km(2-Oxobutyrate) 0.00075 M, concentration(Hexacyanoferrate(III)) 0.0179 M, concentration(Thiamine diphosphate) 0.000143 M